Reaction class: C7a-C7a:O7a+*-*+O7a:O6a+R-O6a+R; O1a-O7a:*-C7a:C1b-C1b; O7a-O1a:C7a-*:C1c-C1c
KEGG reaction class RC01934 (atom-type changes at the reaction centre, the different atoms and the matched atoms)

[Substrate-product pairs]
1-Acyl-sn-glycero-3-phosphocholine / 2-Acyl-sn-glycero-3-phosphocholine

[Reactions]
2-Acyl-sn-glycero-3-phosphocholine <=> 1-Acyl-sn-glycero-3-phosphocholine (R03334)
